EC 3.4.22.16: cathepsin H (BRENDA) (part 2 of 3)
Reaction: Hydrolysis of proteins, acting as an aminopeptidase (notably, cleaving Arg-/- bonds) as well as an endopeptidase

Dodt, J.; Reichwein, J. Human cathepsin H: deletion of the mini-chain switches substrate specificity from aminopeptidase to endopeptidase (2003), Biol. Chem., 384, 1327-1332.
Organisms: Homo sapiens
Substrates and products: Arg-7-amido-4-methylcoumarin + H2O -> L-arginine + 7-amino-4-methylcoumarin; Z-L-Phe-L-Arg-4-methylcoumaryl-7-amide + H2O -> ? (no substrate for wild type enzyme, endopeptidase activity of mutant T11_E18del-cathepsin H)
Inhibitors (-): chicken egg white cystatin
Ki: 0.000000095 mM for chicken egg white cystatin (mutant T11_E18del-cathepsin H, pH 6.8, 30°C); 0.00000053 mM for chicken egg white cystatin (wild type enzyme, pH 6.8, 30°C)
KM: 0.05 mM for H-L-Arg-NH-4-methylcoumaryl-7-amide (wild type enzyme, pH 6.8, 30°C); 0.092 mM for Z-L-Phe-L-Arg-NH-4-methylcoumaryl-7-amide (mutant T11_E18del-cathepsin H, pH 6.8, 30°C); 3.6 mM for H-L-Arg-NH-4-methylcoumaryl-7-amide (mutant T11_E18del-cathepsin H, pH 6.8, 30°C)
Variants: mutant lacking the mini-chain, T11_E18del-cathepsin H, minimal aminopeptidase activity against good wild type substrates, endopeptidase activity against Z-L-Phe-L-Arg-NH-4-methylcoumaryl-7-amide, which is not cleaved by wild type

Matsuishi, M.; Saito, G.; Okitani, A.; Kato, H. Purification and some properties of cathepsin H from rabbit skeletal muscle (2003), Int. J. Biochem. Cell Biol., 35, 474-485.
Organisms: Oryctolagus cuniculus
Substrates and products: actin + H2O -> ? (degradation at pH 4.0); alpha-N-benzoyl-DL-Arg-beta-naphthylamide + H2O -> alpha-N-benzoyl-DL-Arg + beta-naphthylamine; Gly-beta-naphthylamide + H2O -> Gly + beta-naphthylamine (very poor substrate); L-Ala-beta-naphthylamide + H2O -> L-Ala + beta-naphthylamine; L-Arg-beta-naphthylamide + H2O -> L-Arg + beta-naphthylamine; L-Leu-beta-naphthylamide + H2O -> L-Leu + beta-naphthylamine; L-Lys-beta-naphthylamide + H2O -> L-Lys + beta-naphthylamine; L-Met-beta-naphthylamide + H2O -> L-Met + beta-naphthylamine; L-Pro-beta-naphthylamide + H2O -> L-Pro + beta-naphthylamine (very poor substrate); L-Ser-beta-naphthylamide + H2O -> L-Ser + beta-naphthylamine; myosin heavy chain + H2O -> ? (degradation at pH 4.0); tropomyosin + H2O -> ? (degradation at pH 4.0); troponin I + H2O -> ? (degradation at pH 4.0, little degradation at pH 5.o-5.6)
Inhibitors (-): antipain (at 0.1 mM, 95% inhibition); CPI-H (peptide inhibitor of 13 kDa from rabbit skeletal muscle, noncompetitive); CPI-L (peptide inhibitor of 23 kDa from rabbit skeletal muscle, noncompetitive); iodoacetic acid (at 1 mM, 99% inhibition); leupeptin (at 0.1 mM, 99% inhibition); not inhibitory: pepstatin, bestatin, puromycin, phenylmethylsulfonylfluoride, trypsin inhibitor; TLCK; TPCK
Ki: 0.00000033 mM for CPI-H (pH 6.2, 30°C); 0.0000005 mM for CPI-L (pH 6.2, 30°C)
KM: 0.203 mM for L-Leu-beta-naphthylamide (pH 6.2, 37°C); 0.367 mM for alpha-N-benzoyl-DL-Arg-beta-naphthylamide (pH 6.2, 37°C)
Specific activity: 0.0088 µmol/min/mg (pH 6.2, 37°C)
Source tissue: muscle (skeletal muscle)
Subunits: monomer (1 * 30000, SDS-PAGE)
Molecular weight: 28000 Da (gel filtration); 30000 Da (1 * 30000, SDS-PAGE)
pH optimum: 6.6 (substrate alpha-N-benzoyl-DL-Arg-beta-naphthylamide); 7 (L-Leu-beta-naphthylamide)
Thermal stability: 50 °C (up to, almost stable)

Jenko, S.; Dolenc, I.; Guncar, G.; Dobersek, A.; Podobnik, M.; Turk, D. Crystal structure of stefin A in complex with cathepsin H: N-terminal residues of inhibitors can adapt to the active sites of endo- and exopeptidases (2003), J. Mol. Biol., 326, 875-885.
Organisms: Sus scrofa
Crystal structure: in complex with human stefin A

Brguljan, P.M.; Turk, V.; Nina, C.; Brzin, J.; Krizaj, I.; Popovic, T. Human brain cathepsin H as a neuropeptide and bradykinin metabolizing enzyme (2003), Peptides, 24, 1977-1984.
Organisms: Homo sapiens
Substrates and products: alpha-neoendorphin + H2O -> ? (preferentially aminopeptidase activity, endoeptidase activity after prolonged incubation); bradykinin + H2O -> ? (no aminopeptidase activity, endopeptidase activity after prolonged incubation); demorphin + H2O -> ? (no aminopeptidase activity, endopeptidase activity after prolonged incubation); dynorphin(1-13) + H2O -> ? (preferentially aminopeptidase activity, endoeptidase activity after prolonged incubation); dynorphin(1-6) + H2O -> ? (preferentially aminopeptidase activity, endoeptidase activity after prolonged incubation); Leu-enkephalin + H2O -> ? (preferentially aminopeptidase activity, endoeptidase activity after prolonged incubation); Lys-bradykinin + H2O -> ? (preferentially aminopeptidase activity, endoeptidase activity after prolonged incubation); neurotensin + H2O -> ? (no aminopeptidase activity, endopeptidase activity after prolonged incubation)
Inhibitors (-): cystatin C, full-length; cystatin C, truncated form (deletion of 10 N-terminal amino acids)
Ki: 0.000000071 mM for cystatin C, full-length (25°C, pH 7.0); 0.00000032 mM for cystatin C, truncated form (25°C, pH 7.0)
Specific activity: 2 µmol/min/mg
Source tissue: brain
Subunits: x * 30000, SDS-PAGE
Molecular weight: 30000 Da (x * 30000, SDS-PAGE)
pI: 6.3-6.8 (and minor band at 6.1, isoelectric focusing)

Froehlich, E.; Moehrle, M.; Klessen, C. Cathepsins in basal cell carcinomas: activity, immunoreactivity and mRNA staining of cathepsins B, D, H and L. [Erratum to document cited in CA141:021292] (2004), Arch. Dermatol. Res., 296, 94.
Organisms: Homo sapiens
Source tissue: basal cell carcinoma cell
Application: medicine (enzyme activity, immunoreactivity, and mRNA in most basal cell carcinomas are higher than in normal skin. Reactive cells are located between and around tumor nodules, but not in tumor nests. Enzyme in peritumoral cells may either promote invasion of the tumor cells by degradation of the extracellular matrix or may reflect an elevated activity of the surrounding immunological cells)

Bratkovic, T.; Lunder, M.; Popovic, T.; Kreft, S.; Turk, B.; Strukelj, B.; Urleb, U. Affinity selection to papain yields potent peptide inhibitors of cathepsins L, B, H, and K (2005), Biochem. Biophys. Res. Commun., 332, 897-903.
Organisms: Homo sapiens
Inhibitors (-): CNWAAGYNCGGGS-NH2 (cyclic peptide with intramolecular disulfide bond, comparison of inhibitory effect with cathepsin K, cathepsin L, cathepsin B and papain); CNWTLGGYKCGGGS-NH2 (cyclic peptide with intramolecular disulfide bond, comparison of inhibitory effect with cathepsin K, cathepsin L, cathepsin B and papain); CWEWGGWHCGGSS-OH (cyclic peptide with intramolecular disulfide bond, comparison of inhibitory effect with cathepsin K, cathepsin L, cathepsin B and papain); CWSMMGFQCGGGS-NH2 (cyclic peptide with intramolecular disulfide bond, comparison of inhibitory effect with cathepsin K, cathepsin L, cathepsin B and papain)
Ki: 0.0039 mM for CWSMMGFQCGGGS-NH2 (pH 6.8, 22°C); 0.0049 mM for CWEWGGWHCGGSS-OH (pH 6.8, 22°C); 0.0051 mM for CNWTLGGYKCGGGS-NH2 (pH 6.8, 22°C); 0.0179 mM for CNWAAGYNCGGGS-NH2 (pH 6.8, 22°C)

Horn, M.; Doleckova-Maresova, L.; Rulisek, L.; Masa, M.; Vasiljeva, O.; Turk, B.; Gan-Erdene, T.; Baudys, M.; Mares, M. Activation processing of cathepsin H impairs recognition by its propeptide (2005), Biol. Chem., 386, 941-947.
Organisms: Homo sapiens
Protein: CTSH (P09668)
Substrates and products: Arg-4-methylcoumaryl-7-amide + H2O -> Arg + 7-amino-4-methylcoumarin; benzoyl-L-Phe-L-Val-L-Arg-4-methylcoumaryl-7-amide + H2O -> benzoyl-L-Phe-L-Val-L-Arg + 7-amino-4-methylcoumarin
Inhibitors (-): no significant inhibitory effect of enzyme propeptide fragments, detailed analysis using several different peptides. Recombinant enzyme lacking the mini-chain shows inhibitory interaction
Post-translational modification: proteolytic modification (propeptide-binding region of enzyme is structurally rearranged during maturation processing and mini-chain formation, which impairs the effective recognition of mature enzyme by its propeptide)

Chornaya, V.; Lyannaya, O. Some physicochemical properties of cathepsin H from human meningioma (2004), Exp. Oncol., 26, 278-281.
Organisms: Homo sapiens
Substrates and products: benzoyl-DL-Arg-2-naphthylamide + H2O -> benzoyl-DL-Arg + 2-naphthylamine; L-leucyl-2-naphthylamide + H2O -> L-leucine + 2-naphthylamine
KM: 0.039 mM for benzoyl-DL-Arg-2-naphthylamide (pH 6.0, enzyme from meningioma); 0.05 mM for benzoyl-DL-Arg-2-naphthylamide (pH 6.0, enzyme from normal tissue)
Source tissue: brain (brain tumor and normal brain tissue); meningioma cell
Molecular weight: 25000 Da (enzyme from meningioma); 28000 Da (enzyme from normal tissue)
pH optimum: 6
Application: medicine (enzyme from meningogioma shows a 3.5fold increased vmax-value compared to normal tissue, and a 1.3fold decrease in KM-value. Molecular weight of tumor enzyme is decreased)

Ueno, T.; Linder, S.; Na, C.L.; Rice, W.R.; Johansson, J.; Weaver, T.E. Processing of pulmonary surfactant protein B by napsin and cathepsin H (2004), J. Biol. Chem., 279, 16178-16184.
Organisms: Homo sapiens
Natural substrates and products: enzyme is involved in maturation of the biologically active surfactant protein B
Substrates and products: pro-surfactant protein B-EGFP fusion protein + H2O -> ? (cleavage 13 amino acids upstream of the NH2-terminus of mature surfactant protein B, and at the boundary between surfactant protein and C-terminal peptide)

Serveau-Avesque, C.; Ferrer-Di Martino, M.; Herve-Grepinet, V.; Hazouard, E.; Gauthier, F.; Diot, E.; Lalmanach, G. Active cathepsins B, H, K, L and S in human inflammatory bronchoalveolar lavage fluids (2006), Biol. Cell., 98, 15-22.
Organisms: Homo sapiens
Substrates and products: L-Arg-7-amido-4-methylcoumarin + H2O -> L-Arg + 7-amino-4-methylcoumarin; does not cleave benzyloxycarbonyl-Arg-Arg-7-amido-4-methylcoumarin, benzyloxycarbonyl-Leu-Arg-7-amido-4-methylcoumarin, and benzyloxycarbonyl-Phe-Arg-7-amido-4-methylcoumarin
Inhibitors (-): cystatin C
Source tissue: bronchoalveolar lavage fluid

Torikai, H.; Akatsuka, Y.; Miyazaki, M.; Tsujimura, A.; Yatabe, Y.; Kawase, T.; Nakao, Y.; Tsujimura, K.; Motoyoshi, K.; Morishima, Y.; Kodera, Y.; Kuzushima, K.; Takahashi, T. The human cathepsin H gene encodes two novel minor histocompatibility antigen epitopes restricted by HLA-A*3101 and -A*3303 (2006), Br. J. Haematol., 134, 406-416.
Organisms: Homo sapiens
Protein: CTSH (P09668)
Source tissue: cytotoxic T-cell
Names used: CTSH

Woischnik, M.; Bauer, A.; Aboutaam, R.; Pamir, A.; Stanzel, F.; de Blic, J.; Griese, M. Cathepsin H and napsin A are active in the alveoli and increased in alveolar proteinosis (2008), Eur. Respir. J., 31, 1197-1204.
Organisms: Homo sapiens
Protein: CTSH (P09668)
Inhibitors (-): cystatin C (physiological inhibitor of cathepsin H)
Source tissue: alveolus; bronchoalveolar lavage fluid; lung

Lue, J.; Qian, J.; Keppler, D.; Cardoso, W.V. Cathepsin H is an Fgf10 target involved in Bmp4 degradation during lung branching morphogenesis (2007), J. Biol. Chem., 282, 22176-22184.
Organisms: Mus musculus
Substrates and products: bone morphogenetic protein 4 + H2O -> ?; H2N-Arg-7-amido-4-methylcoumarin + H2O -> H2N-Arg + 7-amino-4-methylcoumarin
Inhibitors (-): H2N-Ser(O-Bzl)-CHN2
Localisation: lysosome
Source tissue: choroid plexus; endothelial cell; kidney; lung; visceral endoderm; vitelline membrane
Molecular weight: 22000 Da (SDS-PAGE, mature (active) Ctsh typically migrates as two bands: a 28000 Da single-chain form and a 22000 Da heavy chain of the two-chain form); 28000 Da (SDS-PAGE, mature (active) Ctsh typically migrates as two bands: a 28000 Da single-chain form and a 22000 Da heavy chain of the two-chain form)
Names used: CTSH

Nagaraj, N.S.; Santhanam, K. Effect of frozen temperature and storage time on calpains, cathepsins (B, B + L, H and D) and their endogenous inhibitors in goat muscles (2006), J. Food Biochem., 30, 155-173.
Organisms: Capra aegagrus
Protein: Capra aegagrus hircus
Substrates and products: L-Arg-7-amido-4-methylcoumarin + H2O -> L-Arg + 7-amino-4-methylcoumarin; myofibrillar protein + H2O -> ?
Source tissue: biceps femoris; longissimus dorsi; muscle; musculus semimembranosus; semitendinosus
Storage: -15°C, goat muscle, 120 days, remains stable with 84-94% residual activity
Purification: S-carboxymethylated-papain-Sepharose affinity chromatography

Yeh, H.Y.; Klesius, P.H. Channel catfish, Ictalurus punctatus, cysteine proteinases: cloning, characterisation and expression of cathepsin H and L (2009), Fish Shellfish Immunol., 26, 332-338.
Organisms: Ictalurus punctatus
Protein: B5LVX3 (up-regulation of catfish cathepsin H and L transcripts during the early stage of Edwardsiella ictaluri infection)
Source tissue: gill (high expression level in intestine and gill, but barely in other tissues); intestine (high expression level in intestine and gill, but barely in other tissues); high expression level in intestine and gill, but barely in other tissues
Post-translational modification: glycoprotein (the deduced amino acid sequence has three potential N-glycosylation sites at the Asn96, Asn223 and Asn267 residues)
Subunits: x * 36600, calculated
Molecular weight: 36600 Da (x * 36600, calculated)

Sethadavit, M.; Meemon, K.; Jardim, A.; Spithill, T.W.; Sobhon, P. Identification, expression and immunolocalization of cathepsin B3, a stage-specific antigen expressed by juvenile Fasciola gigantica (2009), Acta Trop., 112, 164-173.
Organisms: Fasciola gigantica
Protein: cat-B3 (Q86MW6)
Natural substrates and products: Fibronectin + H2O -> ?; Gelatin + H2O -> ?
Substrates and products: benzyloxycarbonyl-Phe-Arg-7-amido-4-methylcoumarin + H2O -> benzyloxycarbonyl-Phe-Arg + 7-amino-4-methylcoumarin
Activators (+): recombinant CatB3 shows enzymatic activity when autoprocessed at pH 4.5 in the presence of dithiothreitol and dextran sulfate
Function: physiological function (CatB3 is a major protease antigen in Fasciola gigantica metacercariae and newly excysted juveniles)
Source tissue: caecal epithelium; larva (cathepsin B3 is detected in the whole body extract of metacercariae and newly excysted juveniles but not in 4-week-old juveniles or adult parasites)
Post-translational modification: glycoprotein
Molecular weight: 27900 Da (mature enzyme, calculated from amino acid sequence); 34000 Da (native cathepsin B3, SDS-PAGE); 37000 Da (pro-CatB3, non-denaturing SDS-PAGE); 38000-39000 Da (deglycosylation of recombinant CatB3 with endoglycosidase H under denaturing and native conditions produces protein migrating at 38000-39000 Da); 39200 Da (proenzyme, calculated from amino acid sequence); 55000-75000 Da (purified recombinant glycosylated proCatB3 forms migrate at approximately 55000-75000Da)
Cloning: expressed in Pichia pastoris
Purification: Ni2+-NTA column chromatography
Names used: CatB3; cathepsin B3

Li, J.; Petrassi, H.; Tumanut, C.; Masick, B.; Trussell, C.; Harris, J. Substrate optimization for monitoring cathepsin C activity in live cells (2009), Bioorg. Med. Chem., 17, 1064-1070.
Organisms: Homo sapiens
Substrates and products: Arg-7-amido-4-methylcoumarin + H2O -> L-arginine + 7-amino-4-methylcoumarin (assay at pH 5.5, 37°C)
Inhibitors (-): (2S)-2-amino-N-[(1S)-2-(biphenyl-4-yl)-1-cyanoethyl]butanamide; N-[(1E,3S)-5-phenyl-1-(phenylsulfonyl)pent-1-en-3-yl]-L-norvalinamide; N2-(morpholin-4-ylcarbonyl)-N-[(1E,3S)-5-phenyl-1-(phenylsulfonyl)pent-1-en-3-yl]-L-leucinamide
Ki: 0.00014 mM for N-[(1E,3S)-5-phenyl-1-(phenylsulfonyl)pent-1-en-3-yl]-L-norvalinamide; 0.0014 mM for N2-(morpholin-4-ylcarbonyl)-N-[(1E,3S)-5-phenyl-1-(phenylsulfonyl)pent-1-en-3-yl]-L-leucinamide; 0.0037 mM for (2S)-2-amino-N-[(1S)-2-(biphenyl-4-yl)-1-cyanoethyl]butanamide
pH optimum: 5.5 (assay at)
Temperature optimum: 37 °C (assay at)
Names used: Cat H; cathepsin H

D'Angelo, M.E.; Bird, P.I.; Peters, C.; Reinheckel, T.; Trapani, J.A.; Sutton, V.R. Cathepsin H is an additional convertase of pro-granzyme B (2010), J. Biol. Chem., 285, 20514-20519.
Organisms: Mus musculus
Substrates and products: L-Arg-7-amido-4-methylcoumarin + H2O -> L-Arg + 7-amino-4-methylcoumarin; pro-granzyme B + H2O -> granzyme B + ? (cathepsin H has pro-granzyme B convertase activity in vitro)
Inhibitors (-): E-64 (irreversible active site inhibitor)
Function: malfunction (lymphocytes deficient in CatH are still capable of generating active granzyme B. CatH-deficient mice do not show a gross morphological phenotype and no impairment of reproductive capacity or breeding behavior or nursing)
Source tissue: lymphocyte
Names used: CatH

Buehling, F.; Kouadio, M.; Chwieralski, C.E.; Kern, U.; Hohlfeld, J.M.; Klemm, N.; Friedrichs, N.; Roth, W.; Deussing, J.M.; Peters, C.; Reinheckel, T. Gene targeting of the cysteine peptidase cathepsin H impairs lung surfactant in mice (2011), PLoS ONE, 6, e26247.
Organisms: Mus musculus
Natural substrates and products: surfactant protein B + H2O -> ?
Substrates and products: L-Arg-7-amido-4-methylcoumarin + H2O -> L-Arg + 7-amino-4-methylcoumarin (specific substrate)
Function: malfunction (cathepsin H-deficient mice show no gross phenotype and their development is normal without growth retardation. Broncho-alveolar lavage from cathepsin H-deficient mice contain lower levels of pulmonary surfactant protein B); physiological function (cathepsin H is involved in the surfactant protein B production)
Source tissue: kidney (highest activity is detected in the kidney); liver; lung; pneumocyte (cathepsin H is highly expressed in the secretory organelles of alveolar type II pneumocytes)
Subunits: x * 25000, SDS-PAGE
Molecular weight: 25000 Da (x * 25000, SDS-PAGE)
Names used: CTSH

Raghav, N.; Garg, S. N-formylpyrazolines and N-benzoylpyrazolines as novel inhibitors of mammalian cathepsin B and cathepsin H (2014), Bioorg. Chem., 57, 43-50.
Organisms: Capra hircus
Substrates and products: alpha-N-benzoyl-DL-arginine-2-naphthylamide + H2O -> alpha-N-benzoyl-DL-arginine + 2-naphthylamine; L-Leu-2-naphthylamide + H2O -> L-Leu + 2-naphthylamine
Inhibitors (-): N-benzoyl-3,5-diphenylpyrazoline (66.19% residual activity at 0.01 mM); N-benzoyl-5-(2-chloro phenyl)-3-phenylpyrazoline; N-benzoyl-5-(2-chlorophenyl)-3-phenylpyrazoline (55.13% residual activity at 0.01 mM); N-benzoyl-5-(2-methoxyphenyl)-3-phenylpyrazoline (79.37% residual activity at 0.01 mM); N-benzoyl-5-(2-nitrophenyl)-3-phenylpyrazoline (34.77% residual activity at 0.01 mM); N-benzoyl-5-(3-chloro phenyl)-3-phenylpyrazoline; N-benzoyl-5-(3-chlorophenyl)-3-phenylpyrazoline (44.2% residual activity at 0.01 mM); N-benzoyl-5-(3-methoxy phenyl)-3-phenylpyrazoline; N-benzoyl-5-(3-methoxyphenyl)-3-phenylpyrazoline (76.06% residual activity at 0.01 mM); N-benzoyl-5-(3-nitrophenyl)-3-phenylpyrazoline (27.49% residual activity at 0.01 mM); N-benzoyl-5-(4-chloro phenyl)-3-phenylpyrazoline; N-benzoyl-5-(4-chlorophenyl)-3-phenylpyrazoline (62.47% residual activity at 0.01 mM); N-benzoyl-5-(4-methoxy phenyl)-3-phenylpyrazoline; N-benzoyl-5-(4-methoxyphenyl)-3-phenylpyrazoline (69.69% residual activity at 0.01 mM); N-benzoyl-5-(4-nitrophenyl)-3-phenylpyrazoline (28.77% residual activity at 0.01 mM); N-formyl-3,5-diphenylpyrazoline (76.78% residual activity at 10 mM); N-formyl-5-(2-chlorophenyl)-3-phenylpyrazoline (61.38% residual activity at 10 mM); N-formyl-5-(2-methoxyphenyl)-3-phenylpyrazoline (92.97% residual activity at 0.001 mM); N-formyl-5-(2-nitrophenyl)-3-phenylpyrazoline (30.2% residual activity at 0.001 mM); N-formyl-5-(3-chlorophenyl)-3-phenylpyrazoline (49.57% residual activity at 0.001 mM); N-formyl-5-(3-methoxyphenyl)-3-phenylpyrazoline (86.03% residual activity at 0.001 mM); N-formyl-5-(3-nitrophenyl)-3-phenylpyrazoline (14.15% residual activity at 0.001 mM); N-formyl-5-(4-chlorophenyl)-3-phenylpyrazoline (69.38% residual activity at 0.001 mM); N-formyl-5-(4-methoxyphenyl)-3-phenylpyrazoline (80.06% residual activity at 0.001 mM); N-formyl-5-(4-nitrophenyl)-3-phenylpyrazoline (27.64% residual activity at 0.001 mM)
Ki: 0.0000519 mM for N-formyl-5-(3-nitrophenyl)-3-phenylpyrazoline (pH 7, 37°C); 0.0000519 mM for N-formyl-5-(3-nitrophenyl)-3-phenylpyrazoline (in 0.1 M acetate buffer, at pH 5.0 and 37°C); 0.000058 mM for N-formyl-5-(4-nitrophenyl)-3-phenylpyrazoline (pH 7, 37°C); 0.000058 mM for N-formyl-5-(4-nitrophenyl)-3-phenylpyrazoline (in 0.1 M acetate buffer, at pH 5.0 and 37°C); 0.0000963 mM for N-formyl-5-(2-nitrophenyl)-3-phenylpyrazoline (pH 7, 37°C); 0.0000963 mM for N-formyl-5-(2-nitrophenyl)-3-phenylpyrazoline (in 0.1 M acetate buffer, at pH 5.0 and 37°C); 0.00013 mM for N-formyl-5-(3-chlorophenyl)-3-phenylpyrazoline (pH 7, 37°C); 0.00013 mM for N-formyl-5-(3-chlorophenyl)-3-phenylpyrazoline (in 0.1 M acetate buffer, at pH 5.0 and 37°C); 0.000135 mM for N-formyl-5-(2-chlorophenyl)-3-phenylpyrazoline (pH 7, 37°C); 0.000135 mM for N-formyl-5-(2-chlorophenyl)-3-phenylpyrazoline (in 0.1 M acetate buffer, at pH 5.0 and 37°C); 0.000137 mM for N-formyl-5-(4-chlorophenyl)-3-phenylpyrazoline (pH 7, 37°C); 0.000137 mM for N-formyl-5-(4-chlorophenyl)-3-phenylpyrazoline (in 0.1 M acetate buffer, at pH 5.0 and 37°C); 0.000174 mM for N-formyl-3,5-diphenylpyrazoline (pH 7, 37°C); 0.000174 mM for N-formyl-3,5-diphenylpyrazoline (in 0.1 M acetate buffer, at pH 5.0 and 37°C); 0.000221 mM for N-formyl-5-(4-methoxyphenyl)-3-phenylpyrazoline (pH 7, 37°C); 0.000221 mM for N-formyl-5-(4-methoxyphenyl)-3-phenylpyrazoline (in 0.1 M acetate buffer, at pH 5.0 and 37°C); 0.000272 mM for N-formyl-5-(3-methoxyphenyl)-3-phenylpyrazoline (pH 7, 37°C); 0.000272 mM for N-formyl-5-(3-methoxyphenyl)-3-phenylpyrazoline (in 0.1 M acetate buffer, at pH 5.0 and 37°C); 0.000387 mM for N-formyl-5-(2-methoxyphenyl)-3-phenylpyrazoline (pH 7, 37°C); 0.000387 mM for N-formyl-5-(2-methoxyphenyl)-3-phenylpyrazoline (in 0.1 M acetate buffer, at pH 5.0 and 37°C); 0.00098 mM for N-benzoyl-5-(3-nitrophenyl)-3-phenylpyrazoline (pH 7, 37°C); 0.00098 mM for N-benzoyl-5-(3-nitrophenyl)-3-phenylpyrazoline (in 0.1 M acetate buffer, at pH 5.0 and 37°C); 0.00127 mM for N-benzoyl-5-(4-nitrophenyl)-3-phenylpyrazoline (pH 7, 37°C); 0.00127 mM for N-benzoyl-5-(4-nitrophenyl)-3-phenylpyrazoline (in 0.1 M acetate buffer, at pH 5.0 and 37°C); 0.00144 mM for N-benzoyl-5-(2-nitrophenyl)-3-phenylpyrazoline (pH 7, 37°C); 0.00144 mM for N-benzoyl-5-(2-nitrophenyl)-3-phenylpyrazoline (in 0.1 M acetate buffer, at pH 5.0 and 37°C); 0.00181 mM for N-benzoyl-5-(3-chloro phenyl)-3-phenylpyrazoline (pH 7, 37°C); 0.00181 mM for N-benzoyl-5-(3-chlorophenyl)-3-phenylpyrazoline (in 0.1 M acetate buffer, at pH 5.0 and 37°C); 0.00189 mM for N-benzoyl-5-(2-chloro phenyl)-3-phenylpyrazoline (pH 7, 37°C); 0.00189 mM for N-benzoyl-5-(2-chlorophenyl)-3-phenylpyrazoline (in 0.1 M acetate buffer, at pH 5.0 and 37°C); 0.00301 mM for N-benzoyl-5-(4-chloro phenyl)-3-phenylpyrazoline (pH 7, 37°C); 0.00301 mM for N-benzoyl-5-(4-chlorophenyl)-3-phenylpyrazoline (in 0.1 M acetate buffer, at pH 5.0 and 37°C); 0.0032 mM for N-benzoyl-3,5-diphenylpyrazoline (pH 7, 37°C); 0.0032 mM for N-benzoyl-3,5-diphenylpyrazoline (in 0.1 M acetate buffer, at pH 5.0 and 37°C); 0.0041 mM for N-benzoyl-5-(4-methoxy phenyl)-3-phenylpyrazoline (pH 7, 37°C); 0.0041 mM for N-benzoyl-5-(4-methoxyphenyl)-3-phenylpyrazoline (in 0.1 M acetate buffer, at pH 5.0 and 37°C); 0.00503 mM for N-benzoyl-5-(3-methoxy phenyl)-3-phenylpyrazoline (pH 7, 37°C); 0.00503 mM for N-benzoyl-5-(3-methoxyphenyl)-3-phenylpyrazoline (in 0.1 M acetate buffer, at pH 5.0 and 37°C); 0.00965 mM for N-benzoyl-5-(2-methoxyphenyl)-3-phenylpyrazoline (pH 7, 37°C); 0.00965 mM for N-benzoyl-5-(2-methoxyphenyl)-3-phenylpyrazoline (in 0.1 M acetate buffer, at pH 5.0 and 37°C)
Specific activity: 0.02291 µmol/min/mg (pH 7, 37°C)
Source tissue: liver
pH optimum: 7 (assay at)
Temperature optimum: 37 °C (assay at)
Purification: ammonium sulfate precipitation, CM Sephadex column chromatography, C-5 column chromatography, DEAE Sephadex A-5 column chromatography, and Sephadex G-1 and gel filtration
Names used: cathepsin H

Singh, M.; Raghav, N. 2,3-Dihydroquinazolin-4(1H)-one derivatives as potential non-peptidyl inhibitors of cathepsins B and H (2015), Bioorg. Chem., 59, 12-22.
Organisms: Capra hircus
Substrates and products: L-Leu-2-naphthylamide + H2O -> L-Leu + 2-naphthylamine
Inhibitors (-): 1H-spiro(cyclohexane-1,2-quinazolin)-4(3H)-one (competitive inhibition, 94.86% residual activity at 0.1 mM); 2-(4-(dimethylamino)phenyl)-2,3-dihydroquinazolin-4(1H)-one (competitive inhibition, 88.37% residual activity at 0.1 mM); 2-(4-bromophenyl)-2,3-dihydroquinazolin-4(1H)-one (competitive inhibition, 91.62% residual activity at 0.1 mM); 2-(4-chlorophenyl)-2,3-dihydroquinazolin-4(1H)-one (competitive inhibition, 98.11% residual activity at 0.1 mM); 2-(4-fluorophenyl)-2,3-dihydroquinazolin-4(1H)-one (competitive inhibition, 94.05% residual activity at 0.1 mM); 2-(4-methoxyphenyl)-2,3-dihydroquinazolin-4(1H)-one (competitive inhibition, 95.94% residual activity at 0.1 mM); 2-(4-methylphenyl)-2,3-dihydroquinazolin-4(1H)-one (competitive inhibition, 39.18% residual activity at 0.1 mM); 2-(4-nitrophenyl)-2,3-dihydroquinazolin-4(1H)-one (competitive inhibition, 81.89% residual activity at 0.1 mM); 2-phenyl-2,3-dihydroquinazolin-4(1H)-one (competitive inhibition, 79.73% residual activity at 0.1 mM)
Ki: 0.0025 mM for 2-(4-methylphenyl)-2,3-dihydroquinazolin-4(1H)-one (at pH 7.0 and 37°C); 0.00818 mM for 2-(4-fluorophenyl)-2,3-dihydroquinazolin-4(1H)-one (at pH 7.0 and 37°C); 0.01042 mM for 2-(4-nitrophenyl)-2,3-dihydroquinazolin-4(1H)-one (at pH 7.0 and 37°C); 0.01441 mM for 2-phenyl-2,3-dihydroquinazolin-4(1H)-one (at pH 7.0 and 37°C); 0.01858 mM for 2-(4-(dimethylamino)phenyl)-2,3-dihydroquinazolin-4(1H)-one (at pH 7.0 and 37°C); 0.02325 mM for 2-(4-chlorophenyl)-2,3-dihydroquinazolin-4(1H)-one (at pH 7.0 and 37°C); 0.05263 mM for 2-(4-bromophenyl)-2,3-dihydroquinazolin-4(1H)-one (at pH 7.0 and 37°C); 0.05682 mM for 2-(4-methoxyphenyl)-2,3-dihydroquinazolin-4(1H)-one (at pH 7.0 and 37°C); 0.09009 mM for 1H-spiro(cyclohexane-1,2-quinazolin)-4(3H)-one (at pH 7.0 and 37°C)
Source tissue: liver
Purification: ammonium sulfate precipitation, CM-Sephadex column chromatography, C-50 column chromatography, DEAE-Sephadex A-50., and Sephadex G-100, and gel filtration

Raghav, N.; Singh, M. Acyl hydrazides and triazoles as novel inhibitors of mammalian cathepsin B and cathepsin H (2014), Eur. J. Med. Chem., 77, 231-242.
Organisms: Capra hircus
Substrates and products: L-Leu-2-naphthylamide + H2O -> L-Leu + 2-naphthylamine
Inhibitors (-): 2-chlorobenzohydrazide (non-competitive inhibition; non-competitive inhibition, 89.46% residual activity at 0.01 mM); 2-methoxybenzohydrazide (non-competitive inhibition; non-competitive inhibition, 97.83% residual activity at 0.01 mM); 3,5-diphenyl-4-amino-1,2,4-triazole (non-competitive inhibition; non-competitive inhibition, 69.73% residual activity at 0.01 mM); 3-(2'-hydroxy-3'-methylphenyl)-5-(2'-hydroxy-3'-methylphenyl)-4-amino-1,2,4-triazole (non-competitive inhibition, 88.11% residual activity at 0.01 mM); 3-(2'-methylphenyl)-5-(2'-methylphenyl)-4-amino-1,2,4-triazole (non-competitive inhibition, 82.97% residual activity at 0.01 mM); 3-(2-hydroxy-3-methylphenyl)-5-(2-hydroxy-3-methylphenyl)-4-amino-1,2,4-triazole (non-competitive inhibition); 3-(2-methylphenyl)-5-(2-methylphenyl)-4-amino-1,2,4-triazole (non-competitive inhibition); 3-(3'-aminophenyl)-5-(3'-aminophenyl)-4-amino-1,2,4-triazole (non-competitive inhibition, 16.37% residual activity at 0.01 mM); 3-(3'-methylphenyl)-5-(3'-methylphenyl)-4-amino-1,2,4-triazole (non-competitive inhibition, 79.45% residual activity at 0.01 mM); 3-(3'-nitrophenyl)-5-(3'-nitrophenyl)-4-amino-1,2,4-triazole (non-competitive inhibition, 45.13% residual activity at 0.01 mM); 3-(3-aminophenyl)-5-(3-aminophenyl)-4-amino-1,2,4-triazole (non-competitive inhibition); 3-(3-methylphenyl)-5-(3-methylphenyl)-4-amino-1,2,4-triazole (non-competitive inhibition); 3-(4'-chlorophenyl)-5-(4'-chlorophenyl)-4-amino-1,2,4-triazole (non-competitive inhibition, 24.35% residual activity at 0.01 mM); 3-(4'-methylphenyl)-5-(4'-methylphenyl)-4-amino-1,2,4-triazole (non-competitive inhibition, 89.46% residual activity at 0.01 mM); 3-(4-chlorophenyl)-5-(4-chlorophenyl)-4-amino-1,2,4-triazole (non-competitive inhibition); 3-(4-methylphenyl)-5-(4-methylphenyl)-4-amino-1,2,4-triazole (non-competitive inhibition); 3-phenyl-5-(3-nitrophenyl)-4-amino-1,2,4-triazole (non-competitive inhibition); 3-phenyl-5-(4'-nitrophenyl)-4-amino-1,2,4-triazole (non-competitive inhibition, 78.11% residual activity at 0.01 mM); 3-phenyl-5-(4-nitrophenyl)-4-amino-1,2,4-triazole (non-competitive inhibition); 4-hydroxybenzohydrazide (non-competitive inhibition; non-competitive inhibition, 91.62% residual activity at 0.01 mM); 4-methoxybenzohydrazide (non-competitive inhibition; non-competitive inhibition, 45% residual activity at 0.01 mM); Leu-CH2-Cl (complete inhibition at 0.01 mM); leupeptin (complete inhibition at 0.01 mM); phenylacetyl hydrazine (non-competitive inhibition; non-competitive inhibition, 81.08% residual activity at 0.01 mM)
Ki: 0.002 mM for 3-(3'-aminophenyl)-5-(3'-aminophenyl)-4-amino-1,2,4-triazole (at pH 7.0 and 37°C); 0.002 mM for 3-(3-aminophenyl)-5-(3-aminophenyl)-4-amino-1,2,4-triazole (pH 5, 37°C); 0.0033 mM for 3-(4'-chlorophenyl)-5-(4'-chlorophenyl)-4-amino-1,2,4-triazole (at pH 7.0 and 37°C); 0.0033 mM for 3-(4-chlorophenyl)-5-(4-chlorophenyl)-4-amino-1,2,4-triazole (pH 5, 37°C); 0.0082 mM for 4-methoxybenzohydrazide (at pH 7.0 and 37°C); 0.0082 mM for 4-methoxybenzohydrazide (pH 5, 37°C); 0.0086 mM for 3-(3'-nitrophenyl)-5-(3'-nitrophenyl)-4-amino-1,2,4-triazole (at pH 7.0 and 37°C); 0.0086 mM for 3-phenyl-5-(3-nitrophenyl)-4-amino-1,2,4-triazole (pH 5, 37°C); 0.0232 mM for 3,5-diphenyl-4-amino-1,2,4-triazole (at pH 7.0 and 37°C); 0.0232 mM for 3,5-diphenyl-4-amino-1,2,4-triazole (pH 5, 37°C); 0.0364 mM for 3-phenyl-5-(4'-nitrophenyl)-4-amino-1,2,4-triazole (at pH 7.0 and 37°C); 0.0364 mM for 3-phenyl-5-(4-nitrophenyl)-4-amino-1,2,4-triazole (pH 5, 37°C); 0.0387 mM for 3-(3'-methylphenyl)-5-(3'-methylphenyl)-4-amino-1,2,4-triazole (at pH 7.0 and 37°C); 0.0387 mM for 3-(3-methylphenyl)-5-(3-methylphenyl)-4-amino-1,2,4-triazole (pH 5, 37°C); 0.0425 mM for phenylacetyl hydrazine (at pH 7.0 and 37°C); 0.0425 mM for phenylacetyl hydrazine (pH 5, 37°C); 0.0532 mM for 3-(2'-methylphenyl)-5-(2'-methylphenyl)-4-amino-1,2,4-triazole (at pH 7.0 and 37°C); 0.0532 mM for 3-(2-methylphenyl)-5-(2-methylphenyl)-4-amino-1,2,4-triazole (pH 5, 37°C); 0.0781 mM for 3-(2'-hydroxy-3'-methylphenyl)-5-(2'-hydroxy-3'-methylphenyl)-4-amino-1,2,4-triazole (at pH 7.0 and 37°C); 0.0781 mM for 3-(2-hydroxy-3-methylphenyl)-5-(2-hydroxy-3-methylphenyl)-4-amino-1,2,4-triazole (pH 5, 37°C); 0.0901 mM for 2-chlorobenzohydrazide (at pH 7.0 and 37°C); 0.0901 mM for 3-(4'-methylphenyl)-5-(4'-methylphenyl)-4-amino-1,2,4-triazole (at pH 7.0 and 37°C); 0.0901 mM for 2-chlorobenzohydrazide (pH 5, 37°C); 0.0901 mM for 3-(4-methylphenyl)-5-(4-methylphenyl)-4-amino-1,2,4-triazole (pH 5, 37°C); 0.1123 mM for 4-hydroxybenzohydrazide (at pH 7.0 and 37°C); 0.1123 mM for 4-hydroxybenzohydrazide (pH 5, 37°C); 0.588 mM for 2-methoxybenzohydrazide (at pH 7.0 and 37°C); 0.588 mM for 2-methoxybenzohydrazide (pH 5, 37°C)
Specific activity: 0.02256 µmol/min/mg (pH 5, 37°C)
Source tissue: liver
pH optimum: 5 (assay at)
Temperature optimum: 37 °C (assay at)
Names used: cathepsin H

Jevnikar, Z.; Rojnik, M.; Jamnik, P.; Doljak, B.; Fonovic, U.P.; Kos, J. Cathepsin H mediates the processing of talin and regulates migration of prostate cancer cells (2013), J. Biol. Chem., 288, 2201-2209.
Organisms: Homo sapiens
Substrates and products: L-Arg-7-amido-4-methylcoumarin + H2O -> L-Arg + 7-amino-4-methylcoumarin; talin + H2O -> ? (cathepsin H cleaves the N-terminus of the talin F0 head domain); VALSLKISIGNVVKTMQFEPST + H2O -> ? (the peptide mimicks the N-terminus of the talin F0 head domain)
Function: malfunction (specific inhibition of cathepsin H increases the activation of alphabeta3-integrin on PC-3 cells); physiological function (cathepsin H mediates the processing of talin and regulates migration of prostate cancer cells)
Localisation: lysosome
Source tissue: Hep-G2 cell; MCF-7 cell; MDA-MB-231 cell; PC-3 cell; prostate cancer cell
Names used: CTSH